Reaction: ATP + Gemcitabine monophosphate <-> ADP + Gemcitabine diphosphate (SABIO-RK)

Homo sapiens: UMP/CMP kinase (EC 2.7.4.14), CMPK1 (P30085). Source: Characterization of human UMP/CMP kinase and its phosphorylation of D- and L-form deoxycytidine analogue monophosphates (PMID 11912132).
  Gemcitabine monophosphate + ATP => ADP + Gemcitabine diphosphate; rate law Michaelis-Menten; recombinant; pH 7.5, 37 °C; concentration(Gemcitabine monophosphate) 0 to 0.005 M, Vmax 0.0005167 ± 5.5e-05 mol s^-1 g^-1, concentration(ATP) 0.001 M, Km(Gemcitabine monophosphate) 0.000581 ± 2.5e-05 M